Target: K2P6.1
Class: voltage-gated ion channel
Family: Two-pore domain potassium channels  (K2P)
Genes: human KCNK6; mouse Kcnk6; rat Kcnk6

Ligands:
- Approved drug: quinidine (channel blocker; rat; PMID 10887187)
- Ba2+ (channel blocker; rat; PMID 10887187)